PDGF receptor beta - PDGF-DD complex
Organism: Homo sapiens
Complex Portal accession: CPX-2889
Also called: PDGFRB-PDGFD heterotetramer; PDGFRB-PDGFD complex; PDGFR beta - PDGF-DD heterotetramer; PDGFR beta - PDGF-DD complex; PDGFR receptor beta - PDGF-DD heterotetramer
Assembly: Heterotetramer

Platelet-derived growth factor (PDGF) receptor beta (PDGFRbeta) that is activated by its bound ligand, PDGF D-chain. PDGFRbeta is a tyrosine-protein kinase that acts as a cell-surface receptor for PDGFB, and its related B- and C-chains, PDGFB (P01127) and PDGFC (Q9NRA1). It autophosphorylates on multiple tyrosines upon ligand binding initiating several signalling cascades and phosphorylation of downstream targets. Plays an essential role in the regulation of embryonic development, cell proliferation, cell migration, survival and chemotaxis. Potent mitogen for cells of mesenchymal origin. Plays an important role in wound healing. Induces macrophage recruitment, increased interstitial pressure, and blood vessel maturation during angiogenesis. Can initiate events that lead to a mesangial proliferative glomerulonephritis, including influx of monocytes and macrophages and production of extracellular matrix

Properties: Heterotetramer, consisting of a dimeric ligand, PDGF-DD (CPX-2880), and a receptor, PDGFRbeta, that dimerises upon ligand binding.

Gene Ontology: platelet-derived growth factor receptor binding (GO:0005161); platelet-derived growth factor receptor-beta signaling pathway (GO:0035791); growth factor activity (GO:0008083); platelet-derived growth factor receptor-ligand complex (GO:1990270); peptidyl-tyrosine autophosphorylation (GO:0038083); platelet-derived growth factor beta-receptor activity (GO:0005019)

Components:
1. PDGFRB (Platelet-derived growth factor receptor beta, UniProt P09619), 2 copies
2. PDGFD (Platelet-derived growth factor D, UniProt Q9GZP0), 2 copies

Disease: Myeloid neoplasms associated with eosinophilia and abnormality of PDGFRA, PDGFRB or FGFR1 [MONDO:0015688]; Infantile myofibromatosis (IM) [MONDO:0016824]: a rare benign soft tissue tumor characterized by the development of nodules in the skin, striated muscles, bones, and in exceptional cases, visceral organs, leading to a broad spectrum of clinical symptoms. IM contains myofibroblasts.; Bilateral striopallidodentate calcinosis (Idiopathic basal ganglia calcification) [MONDO:0008947]: Bilateral striopallidodentate calcinosis (BSPDC, also erroneously called Fahr disease) is characterized by the accumulation of calcium deposits in different brain regions, particularly the basal ganglia and dentate nucleus, and is often associated with neurodegeneration.
Comment: Experimental evidence is in PMID:11331882 but the experiment was not captured in IntAct.
EC: 2.7.10.1
Evidence: biological system reconstruction evidence based on paralogy evidence used in manual assertion (ECO:0005546)
References: PMID 15207811, PMID 11331882